SynGO synapse annotation of Pfn2
GO-CAM causal activity model. Organism: Mus musculus.
Rationale: 26/10/2017 Pim - This paper compares the function of PFN1 and PFN2 at synapses. - PFN2a but not PFN1 influences spine motility, synapse function, and spine plasticity - Both PFN2a (reduces actin polymerization) and PFN1 (promotes actin polymerization) regulate actin dynamics in spines - Authors propose that there is a developmental difference between PFN1 and PFN2 since PFN1 is predominanty expressed at P0 and then is downregulated. - PFN1 but not PFN2 is able to rescue the spine morphology phenotype in FXS mouse model (characterized by immature spines). In conclusion: PFN1 seems to affect spine morphology in the developing CNS, whereas PFN2a affects spine morphology and synaptic transmission in the mature CNS. Both do this via modulation of the actin cytoskeleton (Fig.3) - 'modification' term is selected because the reorganization takes place after a cLTP stimulus.. Experimental description: M&M: "Unless otherwise specified, C57bl/6 animals were used..."

Annotated activities:
1. activity of Pfn2 [RNAi, cell-based assay, confocal microscopy, fluorescence recovery after photobleaching, patch-clamp recording: PMID 26951674]
   part of: modulation of chemical synaptic transmission (occurs in glutamatergic synapse (part of hippocampal formation)) [PMID 26951674]

Gene products: Pfn2